Reaction: H(+) + [N-(2,3-dihydroxybenzoyl)-L-seryl]2-N-(C-5-[deoxy-beta-D-glucosyl]-2,3-dihydroxybenzoyl)-L-serine = monoglucosyl-enterobactin + H2O
Mass and charge balanced.
Compounds:
- H(+) (MNXM1; mnx:PROTON), H, charge 1, SMILES [H+]
- [N-(2,3-dihydroxybenzoyl)-L-seryl]2-N-(C-5-[deoxy-beta-D-glucosyl]-2,3-dihydroxybenzoyl)-L-serine (MNXM746936; chebi:143023), C36H38N3O21, charge -1, SMILES O=C(N[C@@H](COC(=O)[C@H](COC(=O)[C@H](CO)NC(=O)C1=C(O)C(O)=CC=C1)NC(=O)C1=C(O)C(O)=CC=C1)C(=O)[O-])C1=C(O)C(O)=CC([C@@H]2O[C@H](CO)[C@@H](O)[C@H](O)[C@H]2O)=C1
- monoglucosyl-enterobactin (MNXM746916; chebi:142958), C36H37N3O20, charge 0, SMILES O=C(N[C@H]1COC(=O)[C@@H](NC(=O)C2=CC=CC(O)=C2O)COC(=O)[C@@H](NC(=O)C2=C(O)C(O)=CC([C@@H]3O[C@H](CO)[C@@H](O)[C@H](O)[C@H]3O)=C2)COC1=O)C1=CC=CC(O)=C1O
- H2O (WATER; mnx:WATER), H2O, charge 0, SMILES [H]O[H]

The same reaction in each source database:
- KEGG: Monoglucosyl-enterobactin + H2O <=> Monoglucosyl-(2,3-dihydroxybenzoylserine)3
- MetaCyc: monoglucosyl-enterobactin + H2O => monoglucosyl-(2,3-dihydroxybenzoylserine)3 + H+
- Rhea: monoglucosyl-enterobactin + H2O = [N-(2,3-dihydroxybenzoyl)-L-seryl]2-N-(C-5-[deoxy-beta-D-glucosyl]-2,3-dihydroxybenzoyl)-L-serine + H(+)

Names: apo-monoglucosyl-salmochelin esterase; apo-salmochelin esterase
EC numbers: 3.1.1.107 (apo-salmochelin esterase)
Source identifiers: KEGG R12476, MetaCyc RXN-20007, Rhea 60412
MetaNetX MNXR171501
